Anti-HBV mechanism of TLR3 signaling of HSCs
TLR3 Activation of Hepatic Stellate Cell Line Suppresses HBV Replication in HepG2 Cells. Biao Zhang, et al. Front Immunol. 2018;9:2921. PMC6304368, Figure 7

Hypothetical model of anti-HBV mechanism of TLR3 signaling of HSCs. Stimulation of HSCs with PolyI:C (dsRNA) activates TLR3 signal pathway, which facilitates phosphorylation and translocation of IRF3 and IRF7, initiating the production of IFN-β and IFN-λ. IFN-β and IFN-λ released from HSCs could binds to their corresponding receptors in hepatocytes and activate STAT signal pathway, inducing anti-HBV IFN-stimulate genes (ISGs), which can inhibit HBV replication in hepatocytes.

Automatic matches of the figure's words to Homo sapiens gene names (unchecked): IRF7, IRF3, IFNAR2, STAT2, STAT3, IRF9, TYK2, TLR3, ATIC
